Pathway figure: Interaction map representing CNV-altered genes enriched in GO classes and grouped on the basis of their main biological processes
Paper: Copy number variability in Parkinson’s disease: assembling the puzzle through a systems biology approach. Valentina La Cognata, et al. Hum Genet. 2017;136(1):13-37. PMC5214768, F8
Text mining of the figure suggests these Homo sapiens genes: FPR3, SNAP29, NSF, ASPNAT, KLC1, LHX1, BCL2, TH, GRN, PSMG1, WNT3, GNB1L, CNTNAP2, KCNJ12, PCLO, DLG1, HNF1B, GRIP1, TCF3, COMT, GRID1, RTN4R, ABL1, DLC1, PPP1R8, SYT15, SLC5A7, NRXN1, DACH1
Text mining of the figure suggests these Mus musculus genes: Fpr3, Snap29, Nsf, Nat8l, Klc1, Lhx1, Bcl2, Th, Grn, Psmg1, Wnt3, Gnb1l, Cntnap2, Kcnj12, Pclo, Dlg1, Hnf1b, Grip1, Tcf3, Comt, Grid1, Rtn4r, Abl1, Dlc1, Ppp1r8, Syt15, Slc5a7, Nrxn1, Dach1, Ie

Caption: Interaction map representing CNV-altered genes enriched in GO classes and grouped on the basis of their main biological processes. The map was created using the MetaCore Pathway Map Creator tool (GeneGo, Thompson Reuters). Detailed information about type of CNV, chromosomal size and study references are reported in Supplementary Table 1
